Beneficial effects of Mg, Ca, and Sr on bone formation
Enhanced functionalities of biomaterials through metal ion surface modification. Yujie Tao, et al. Front Bioeng Biotechnol. 2025;13(NA). PMC12034657, F3

The beneficial effects of Mg, Ca, and Sr on bone formation. (By Figdraw). Mg2+ and Sr2+, as congeners of Ca2+, can bind to CaSR and activate FAK/ERK signaling pathway, and Mg2+ can trans-membrane transport into the cell and active MAPK/ERK and β-catenin signaling pathways, thus promoting the expression of osteogenic genes. González-Vázquez et al. (2014), Wan B. et al. (2020), Qi et al. (2021), Nie et al. (2022), Weng et al. (2023)

Candidate Homo sapiens genes, from OCR of the figure and alias matching: MUC7, MCOLN1, CASR, GSK3A, GSK3B, PTK2, MAPK1, MAPK3, MAPK11, MAPK12, MAPK13, MAPK14, MAPK8, MAPK9, MAPK10, RUNX2, ALPP, ATHS, SLPI, CCL27, ATRNL1, PDLIM3, NAT10, ASRGL1
